# Cy3-bifunctional dye zwitterion
Type: chemical
Organism: Homo sapiens
Identifier: CHEBI:37990

Targets:
Cy3-bifunctional dye zwitterion (chemical) up-regulates the activity of ADRB1 by chemical activation. PMID 20590599
Cy3-bifunctional dye zwitterion (chemical) up-regulates the activity of ADRB2 by chemical activation. PMID 20590599